MNXR194403: reaction in the MetaNetX namespace

Reaction: CMP + N-acetyl-alpha-neuraminosyl-(2->3)-beta-D-galactosyl-(1->3)-[N-acetyl-alpha-neuraminosyl-(2->6)]-N-acetyl-D-galactosamine + H(+) = CMP-N-acetyl-beta-neuraminate + N-acetyl-alpha-neuraminosyl-(2->3)-beta-D-galactosyl-(1->3)-N-acetyl-D-galactosamine
Mass and charge balanced.
Compounds:
- CMP (MNXM1103302; chebi:60377), C9H12N3O8P, charge -2, SMILES NC1=NC(=O)N([C@@H]2O[C@H](COP(=O)([O-])[O-])[C@@H](O)[C@H]2O)C=C1
- N-acetyl-alpha-neuraminosyl-(2->3)-beta-D-galactosyl-(1->3)-[N-acetyl-alpha-neuraminosyl-(2->6)]-N-acetyl-D-galactosamine (MNXM1104985; chebi:156407), C36H57N3O27, charge -2, SMILES CC(=O)N[C@H]1[C@H]([C@H](O)[C@H](O)CO)O[C@@](OC[C@H]2OC(O)[C@H](NC(C)=O)[C@@H](O[C@@H]3O[C@H](CO)[C@H](O)[C@H](O[C@]4(C(=O)[O-])C[C@H](O)[C@@H](NC(C)=O)[C@H]([C@H](O)[C@H](O)CO)O4)[C@H]3O)[C@H]2O)(C(=O)[O-])C[C@@H]1O
- H(+) (MNXM1; mnx:PROTON), H, charge 1, SMILES [H+]
- CMP-N-acetyl-beta-neuraminate (MNXM1103953; chebi:57812), C20H29N4O16P, charge -2, SMILES CC(=O)N[C@H]1[C@H]([C@H](O)[C@H](O)CO)O[C@](OP(=O)([O-])OC[C@H]2O[C@@H](N3C=CC(N)=NC3=O)[C@H](O)[C@@H]2O)(C(=O)[O-])C[C@@H]1O
- N-acetyl-alpha-neuraminosyl-(2->3)-beta-D-galactosyl-(1->3)-N-acetyl-D-galactosamine (MNXM1107298; chebi:156406), C25H41N2O19, charge -1, SMILES CC(=O)N[C@H]1[C@H]([C@H](O)[C@H](O)CO)O[C@@](O[C@H]2[C@@H](O)[C@@H](CO)O[C@@H](O[C@H]3[C@@H](O)[C@@H](CO)OC(O)[C@@H]3NC(C)=O)[C@@H]2O)(C(=O)[O-])C[C@@H]1O

The same reaction in each source database:
- Rhea 65288: N-acetyl-alpha-neuraminosyl-(2->3)-beta-D-galactosyl-(1->3)-N-acetyl-D-galactosamine + CMP-N-acetyl-beta-neuraminate = N-acetyl-alpha-neuraminosyl-(2->3)-beta-D-galactosyl-(1->3)-[N-acetyl-alpha-neuraminosyl-(2->6)]-N-acetyl-D-galactosamine + CMP + H(+)
